MNXR111430: R07846

Reaction: all-trans-lycopene = R.g.-Keto I
Not balanced or not checked.
Compounds:
- all-trans-lycopene (MNXM1364638; chebi:15948), C40H56, charge 0, SMILES CC(C)=CCC/C(C)=C/C=C/C(C)=C/C=C/C(C)=C/C=C/C=C(C)/C=C/C=C(C)/C=C/C=C(\C)CCC=C(C)C
- R.g.-Keto I (MNXM5915; chebi:80414), C41H58O2, charge 0, SMILES COC(C)(C)CCC(=O)/C(C)=C/C=C/C(C)=C/C=C/C(C)=C/C=C/C=C(C)/C=C/C=C(C)/C=C/C=C(\C)CCC=C(C)C

The same reaction in each source database:
- KEGG R07846: Lycopene <=> R.g.-Keto I
- ModelSEED rxn07637 (R07846): Lycopene = R.g.-Keto I
